carbonic anhydrase
KEGG ortholog K01674
Symbol: cah
EC: 4.2.1.1

## Reactions catalysed
* Carbonic acid <=> CO2 + H2O (R00132)
* HCO3- + H+ <=> CO2 + H2O (R10092)

## Pathways
* Nitrogen metabolism (map00910)
* Metabolic pathways (map01100)

## Functional classification
* Enzymes > 4. Lyases > 4.2  Carbon-oxygen lyases > 4.2.1  Hydro-lyases > 4.2.1.1  carbonic anhydrase

## Genes in model organisms
* Caenorhabditis elegans (nematode): cah-3, cah-5, cah-6
* Arabidopsis thaliana (thale cress): ACA5, ACA7, ACA2, ACA1, ACA4, ACA6, ACA3, ACA8
* Oryza sativa japonica (Japanese rice): 107276201, 4329556, 4335782, 4345604, 4347247, 4349804, 4351529, 9267362, 9268297, 9270004

## Cross-references
* COG: COG3338
* GO: 0004089

## References
* Fasseas MK et al. Molecular and biochemical analysis of the alpha class carbonic anhydrases in Caenorhabditis elegans. Mol Biol Rep 38:1777-85 (2011) doi:10.1007/s11033-010-0292-y
